UBALD1 (family with sequence similarity 100, member A)
Signalling relations curated in SPIKE. Organism: Homo sapiens.

Interacts with: RPL9 (Y2H) [PMID 17145710]; MED8 (Y2H) [PMID 17145710]